XMP biosynthesis via de novo pathway in Staphylococcus saprophyticus subsp. saprophyticus (strain ATCC 15305 / DSM 20229 / NCIMB 8711 / NCTC 7292 / S-41)

Class: Purine metabolism

Sub-pathway: XMP from IMP
Step 1 of 1: Inosine-5'-monophosphate dehydrogenase, gene guaB (SSP2323), UniProt Q49UU8, EC 1.1.1.205
  IMP + NAD(+) + H2O = XMP + NADH + H(+) [RHEA:11708]
  Cofactors: K(+)
  Regulation: Mycophenolic acid (MPA) is a non-competitive inhibitor that prevents formation of the closed enzyme conformation by binding to the same site as the amobile flap. In contrast, mizoribine monophosphate (MZP) is a competitive inhibitor that induces the closed conformation. MPA is a potent inhibitor of mammalian IMPDHs but a poor inhibitor of the bacterial enzymes. MZP is a more potent inhibitor of bacterial IMPDH.
  Evidence for the pathway: by sequence model
